Ortholog: interferon-induced GTP-binding protein Mx
KEGG ortholog K14754
Symbol: MX

[Pathways]
  Viral life cycle - HIV-1 (map03250)
  Hepatitis C (map05160)
  Measles (map05162)
  Influenza A (map05164)
  Human papillomavirus infection (map05165)
  Coronavirus disease - COVID-19 (map05171)

[Genes in model organisms]
  Homo sapiens (human): MX1, MX2
  Mus musculus (house mouse): Mx1, Mx2
  Rattus norvegicus (rat): Mx1, Mx2
  Danio rerio (zebrafish): mxe, mxa, mxb, mxf, mxh

[References]
  Aebi M et al. cDNA structures and regulation of two interferon-induced human Mx proteins. Mol Cell Biol 9:5062-72 (1989) PMID:2481229
  Sadler AJ and Williams BR. Interferon-inducible antiviral effectors. Nat Rev Immunol 8:559-68 (2008) doi:10.1038/nri2314
